Organism: Afipia carboxidovorans (strain ATCC 49405 / DSM 1227 / KCTC 32145 / OM5) (Oligotropha carboxidovorans)

Sub-pathway: succinate from succinyl-CoA (ligase route)
Step 1 of 1: Succinate--CoA ligase [ADP-forming] subunit beta, gene sucC (OCAR_6554), UniProt B6JE33, EC 6.2.1.5
  succinyl-CoA + ADP + phosphate => succinate + ATP + CoA [RHEA:17661]
  succinyl-CoA + GDP + phosphate => GTP + succinate + CoA [RHEA:22120]
  Cofactors: Mg(2+)
  Function: Succinyl-CoA synthetase functions in the citric acid cycle (TCA), coupling the hydrolysis of succinyl-CoA to the synthesis of either ATP or GTP and thus represents the only step of substrate-level phosphorylation in the TCA. The beta subunit provides nucleotide specificity of the enzyme and binds the substrate succinate, while the binding sites for coenzyme A and phosphate are found in the alpha subunit.
  Evidence for the pathway: by sequence model

Pathway: tricarboxylic acid cycle (carbohydrate metabolism) in Afipia carboxidovorans (strain ATCC 49405 / DSM 1227 / KCTC 32145 / OM5) (Oligotropha carboxidovorans).
